Cao2008 - Network of a toggle switch (BioModels BIOMD0000000483)

Organism: cellular organisms
Publication: PMID 18373871
Annotated as: GO:0003674, GO:0010468

Compartments: default (size 1) GO:0005623

Species
- Pa: initial 0; CHEBI:16541
- Pb: initial 0; CHEBI:16541
- Da: initial 0; FMA:74402
- Db: initial 0; FMA:74402
- BDa: initial 0; CHEBI:16541; FMA:74402
- BDb: initial 0; CHEBI:16541; FMA:74402
- ESA: initial 0
- ESB: initial 0

Reactions
1. re2: ESA => Pa
   modifiers: Da (raises the rate)
   rate = default * sa * Da
   GO:0006412
2. re1: ESB => Pb
   modifiers: Db (raises the rate)
   rate = default * sb * Db
   GO:0006412
3. re12: Pa => ESA
   modifier: Pa
   rate = default * da * Pa
   GO:0030163
4. re11: Pb => ESB
   modifier: Pb
   rate = default * db * Pb
   GO:0030163
5. re13: 2 Pa + Db => BDb
   modifiers: Pa, Db
   rate = default * bb * Pa * (Pa - 1) / 2 * Db
   GO:0065003
6. re5: 2 Pb + Da => BDa
   modifiers: Pb, Da
   rate = default * ba * Pb * (Pb - 1) / 2 * Da
   GO:0065003
7. re7: BDa => Da + 2 Pb
   modifier: BDa
   rate = default * ua * BDa
   GO:0032984
8. re14: BDb => 2 Pa + Db
   modifier: BDb
   rate = default * ub * BDb
   GO:0032984

Parameters
da = 1; db = 1; sa = 100; sb = 100; ba = 1e-05; bb = 1e-05; ua = 0.1; ub = 0.1